Organism: Homo sapiens

Regulation collected from pathway and interaction resources:
1. HIF1A (Hypoxia-inducible factor 1-alpha) activates (majority of sources) or inhibits [this gene product] [TransmiR; PMID 24011070, 24706848, 25876995]
2. PPARA (Peroxisome proliferator-activated receptor alpha) induces transcription of [this gene product] [TransmiR; PMID 25389292, 25876995]
3. SRF (Serum response factor) induces transcription of [this gene product] [TransmiR; PMID 23764775, 25080937]
4. TWIST1 (Twist-related protein 1) activates (majority of sources) or inhibits [this gene product] [TransmiR; PMID 19029138, 24011070]
5. ATF3 (Cyclic AMP-dependent transcription factor ATF-3) represses transcription of [this gene product] [TransmiR; PMID 27573019]
6. EGR1 (Early growth response protein 1) induces transcription of [this gene product] [TransmiR; PMID 21189327]
7. MRTFA (Myocardin-related transcription factor A) induces transcription of [this gene product] [TransmiR; PMID 23764775]
8. NFKB1 (Nuclear factor NF-kappa-B p105 subunit) represses transcription of [this gene product] [TransmiR; PMID 22359598]
9. REST (RE1-silencing transcription factor) represses transcription of [this gene product] [TransmiR; PMID 24391856]
10. SPI1 (Transcription factor PU.1) represses transcription of [this gene product] [TransmiR; PMID 25258381]

Target: hsa-miR-199a*
Identifier: MIMAT0000232